MNXR136454: rbs_156

Reaction: a trans-enoyl-CoA(n) + FADH2 = an acyl-CoA(n) + FAD
Not balanced or not checked.
Compounds:
- a trans-enoyl-CoA(n) (MNXM10540; seedM:cpd16132)
- FADH2 (MNXM1105762; chebi:58307), C27H33N9O15P2, charge -2, SMILES CC1=CC2=C(C=C1C)N(C[C@H](O)[C@H](O)[C@H](O)COP(=O)([O-])OP(=O)([O-])OC[C@H]1O[C@@H](N3C=NC4=C3N=CN=C4N)[C@H](O)[C@@H]1O)C1=C(N2)C(=O)NC(=O)N1
- an acyl-CoA(n) (MNXM10700; seedM:cpd16130)
- FAD (MNXM1364149; chebi:57692), C27H33N9O15P2, charge 0, SMILES CC1=CC2=C(C=C1C)N(C[C@H](O)[C@H](O)[C@H](O)COP(=O)(O)OP(=O)(O)OC[C@H]1O[C@@H](N3C=NC4=C3N=CN=C4N)[C@H](O)[C@@H]1O)C1=NC(=O)NC(=O)C1=N2

The same reaction in each source database:
- ModelSEED rxn11061 (rbs_156): FAD + an acyl-CoA(n) = FADH2 + a trans-enoyl-CoA(n)
